Type: protein
Organism: Homo sapiens

Curated causal relations that act on it:
NF1 (Neurofibromin) up-regulates [this protein] (indirect).
  Evidence (PMID 24431436; Homo sapiens): Nf1encodes neurofibromin, a protein with multiple functions including ras inactivation (ras gtpase-activating protein or rasgap) and adenylyl cyclase (ac) activation

Regulated entity: ADCY4
Identifier: Q8NFM4
Protein name: Adenylate cyclase type 4